FMN and FAD biosynthesis (Dmel)
GO-CAM causal activity model. Organism: Drosophila melanogaster.
Location for the 2 enzymes is nor provided as it’s not clear if the synthesis occurs only in the cytosol (Fadl1 isoform PB) or also in mitochondria (Fadl1 isoform PA). Fadl2 is a paralog of Fadl1 but it’s testis specific.

Activities:
1. riboflavin transmembrane transporter activity, enabled by Rift [PMID 29053833]
   riboflavin(1-) (located in extracellular region) => riboflavin(1-) (located in cytosol) [PMID 29053833]
   occurs in: plasma membrane [GO_REF:0000024]
   part of: riboflavin transport [PMID 29053833]
2. riboflavin kinase activity, enabled by Rfk [GO_REF:0000024]
   riboflavin(1-) (located in cytosol) => FMN(3-) [GO_REF:0000024]
   part of: FMN biosynthetic process [GO_REF:0000024]
3. FMN adenylyltransferase activity, enabled by Flad1 [GO_REF:0000024]
   FMN(3-) => FAD(3-) [GO_REF:0000024]
   part of: FAD biosynthetic process [GO_REF:0000024]

Gene products: Flad1, Rfk, Rift